Organisms with evidence: Camellia sinensis, Catharanthus roseus, Chlamydomonas reinhardtii, Cicer arietinum, Glycine max, Lupinus luteus, Solanum tuberosum, Arabidopsis thaliana
Source: PlantCyc 17.0

Reaction steps:
1. GMP + H2O => guanosine + phosphate (EC 3.1.3.5)
   enzyme: 5'-nucleotidase [Solanum tuberosum], gene not recorded; activated by Cu2+, Mg2+; inhibited by adenosine (noncompetitive), Pb2+, phosphate, 3',5'-cyclic GMP (competitive), cyclic-AMP (competitive), Cd2+; evidence: PMID 235999. Note: The potato 5'-nucleotidase has a wide range of substrate specificity. Among those tested, 5'-GMP, 5'-AMP, 3'-AMP, and 5'-IMP are all comparatively good substrates, whereas, ADP, ATP, 2'-AMP and 3'-GMP are poor substrates. In general, purine nucleotides are better substrates than pyrimidine nucleotides. The enzyme is activated by a wide variety of divalent cations. With 5'-GMP as substrate, the effectiveness of activation was Mg2+ > Cu2+, Co2+ > Zn2+ > Fe2+ > Mn2+ > Ni2+. The reaction products, nucleosides and phosphate, are inhibitory. The enzyme is competitively inhibited by cyclic nucleotides. The Ki for cAMP is 3.4 uM, and 0.8 uM for cGMP.
2. guanosine + H2O => D-ribofuranose + guanine (EC 3.2.2.1)
   enzyme: guanosine nucleosidase [Lupinus luteus], gene not recorded. Note: A partially purified purine nucleosidase from yellow lupin had hydrolytic activity towards inosine, adenosine, guanosine and xanthosine. The highest enzymatic specificity was towards inosine.
3. H+ + H2O + guanine => xanthine + ammonium (EC 3.5.4.3)
   enzyme: guanine deaminase [Camellia sinensis], gene not recorded; inhibited by Zn2+. Note: Guanosine deaminase and guanine deaminase were partially purified from tea leaves. The activity of guanosine deaminase is about 28 times higher than that of guanine deaminase, and that the Km of guanosine deaminase for guanosine is lower than that of guanine deaminase for guanine. These indicate that the conversion of guanosine to xanthosine proceeds faster than the conversion of guanine to xanthine.
4. xanthine + NAD+ + H2O <=> urate + NADH + H+ (EC 1.17.1.4)
   enzyme: xanthine dehydrogenase [Glycine max], gene not recorded; evidence: PMID 6960807
   enzyme: xanthine dehydrogenase [Arabidopsis thaliana], encoded by AT4G34890; inhibited by allopurinol, potassium cyanide, p-hydroxymercuribenzoate. Note: Arabidopsis has two xanthine dehydrogenase genes, AtXDH1 and AtXDH2 that are tandemly duplicated and highly homologous. Both genes are ubiquitously expressed, with AtXDH1 showing altered transcript level in response to aging, senescence, salt and cold stress, and ABA treatment. Both proteins contain a N-terminal domain for binding of two iron-sulfur clusters of the [2Fe-2S] type, followed by a FAD/NAD binding domain, and a C-terminal Moco binding domain. Heterologous expression and characterization of AtXDH1 indicated it is a strict dehydrogenase, not an oxidase. NAD+ but not molecular oxygen acted as the electron acceptor. The enzyme efficiently catalyzes the oxidation of both hypoxanthine and xanthine.
   enzyme: xanthine dehydrogenase [Arabidopsis thaliana], encoded by AT4G34890. Note: Arabidopsis has two xanthine dehydrogenase genes, AtXDH1 (At4G34890) and AtXDH2 (At4G34900) that are tandemly duplicated and highly homologous. Both genes are ubiquitously expressed, with AtXDH1 showing altered transcript level in response to aging, senescence, salt and cold stress, and ABA treatment. Both proteins contain a N-terminal domain for binding of two iron-sulfur clusters of the [2Fe-2S] type, followed by a FAD/NAD binding domain, and a C-terminal Moco binding domain. Heterologous expression and characterization of AtXDH1 indicated it is a strict dehydrogenase, not an oxidase. NAD+ but not molecular oxygen acted as the electron acceptor. The enzyme efficiently catalyzes the oxidation of both hypoxanthine and xanthine.
5. H+ + H2O + guanosine => ammonium + xanthosine (EC 3.5.4.15)
   enzyme: guanosine deaminase [Camellia sinensis], gene not recorded; inhibited by Pb2+, p-chloromercuribenzoate, Zn2+, Cd2+, Cu2+. Note: Guanosine deaminase and guanine deaminase were partially purified from tea leaves. The activity of guanosine deaminase is about 28 times higher than that of guanine deaminase, and that the Km of guanosine deaminase for guanosine is lower than that of guanine deaminase for guanine. These indicate that the conversion of guanosine to xanthosine proceeds faster than the conversion of guanine to xanthine.
   follows step 1
6. xanthosine + H2O => D-ribofuranose + xanthine (EC 3.2.2.1)
   enzyme: xanthosine nucleosidase [Arabidopsis thaliana], encoded by URH1 (AT2G36310); evidence: PMID 21235647, 19293370. Note: Uridine ribohydrolase, a critical enzyme for uridine degradation, has only been recently cloned from Arabidopsis An in vitro assay with the recombinant protein revealed that uridine is the preferred substrate CITS: [19293370]|.. xanthosine was also somewhat favored with a maximal catalytic activity only about 6-fold lower than for uridine. Inosine was hydrolyzed at a much lower rate, and adenosine was even less effective as a substrate. NSH1/URH1 can also act on methyluridine. Cytidine was not metabolized as a substrate. Arabidopsis NSH1 over-expression mutants have an increased capability to degrade imported uridine. miRNA- repressed mutants had decreased ability to degrade uridine.
   enzyme: xanthosine nucleosidase [Lupinus luteus], gene not recorded. Note: A partially purified purine nucleosidase from yellow lupin had hydrolytic activity towards inosine, adenosine, guanosine and xanthosine. The highest enzymatic specificity was towards inosine.
7. H+ + AMP + H2O => IMP + ammonium (EC 3.5.4.17, 3.5.4.6)
   enzyme: AMP deaminase [Catharanthus roseus], gene not recorded; inhibited by GTP
   enzyme: AMP deaminase [Arabidopsis thaliana], encoded by AT2G38280
8. IMP + H2O + NAD+ <=> XMP + NADH + H+ (EC 1.1.1.205)
   enzyme: IMP dehydrogenase [Glycine max], gene not recorded; located in plastid; evidence: PMID 11566360. Note: The cDNA encoding inosine monophosphate dehydrogenase (IMPDH) catalyzing the oxidation of inosine monophosphate (IMP) to xanthosine monophosphate (XMP) was isolated from nodules of Glycine max, recombinantly expressed in E. coli, and characterized. The cloned cDNA restored IMPDH activity in an E. coli mutant strain.
9. XMP + H2O => xanthosine + phosphate (EC 3.1.3.5)
   no enzyme is linked to this step in the database
10. IMP + H2O => inosine + phosphate (EC 3.1.3.99, 3.1.3.5)
   enzyme: 5'-nucleotidase [Solanum tuberosum], gene not recorded; activated by Cu2+, Mg2+; inhibited by adenosine (noncompetitive), 3',5'-cyclic GMP (competitive), cyclic-AMP (competitive), phosphate; evidence: PMID 235999. Note: The potato 5'-nucleotidase has a wide range of substrate specificity. Among those tested, 5'-GMP, 5'-AMP, 3'-AMP, and 5'-IMP are all comparatively good substrates, whereas, ADP, ATP, 2'-AMP and 3'-GMP are poor substrates. In general, purine nucleotides are better substrates than pyrimidine nucleotides. The enzyme is activated by a wide variety of divalent cations. With 5'-GMP as substrate, the effectiveness of activation was Mg2+ > Cu2+, Co2+ > Zn2+ > Fe2+ > Mn2+ > Ni2+. The reaction products, nucleosides and phosphate, are inhibitory. The enzyme is competitively inhibited by cyclic nucleotides. The Ki for cAMP is 3.4 uM, and 0.8 uM for cGMP.
   follows step 7
11. inosine + H2O => D-ribofuranose + hypoxanthine (EC 3.2.2.2)
   enzyme: inosine nucleosidase [Arabidopsis thaliana], encoded by NSH2 (AT1G05620); located in cytosol; evidence: PMID 21235647. Note: NSH2 appears to act as an inosine-specific purine nucleosidase. Attempts to express it in a heterologous system for enzymatic characterization failed, but, overexpression of the NSH2 gene in Arabidopsis thaliana led to more than a doubling of the inosine hydrolysis activity. No other pyrimidine or purine tested in hydrolysis assays appeared to be used as substrates. Transient over-expression of a GFP-tagged version of NSH2 in onion epidermal cells indicates that this enzyme localizes to the cytoplasm. Transcript expression analyses reveal an increase in NSH2 levels in older leaves suggesting that this protein may play a role in purine catabolic processes during leaf senescence.
   enzyme: inosine nucleosidase [Arabidopsis thaliana], encoded by URH1 (AT2G36310); evidence: PMID 21235647, 19293370. Note: Uridine ribohydrolase, a critical enzyme for uridine degradation, has only been recently cloned from Arabidopsis An in vitro assay with the recombinant protein revealed that uridine is the preferred substrate CITS: [19293370]|.. xanthosine was also somewhat favored with a maximal catalytic activity only about 6-fold lower than for uridine. Inosine was hydrolyzed at a much lower rate, and adenosine was even less effective as a substrate. NSH1/URH1 can also act on methyluridine. Cytidine was not metabolized as a substrate. Arabidopsis NSH1 over-expression mutants have an increased capability to degrade imported uridine. miRNA- repressed mutants had decreased ability to degrade uridine.
   enzyme: inosine nucleosidase [Arabidopsis thaliana], encoded by NSH3 (AT5G18860); located in extracellular space, cell wall (sensu Viridiplantae); evidence: PMID 21235647. Note: NSH3 is a extracellular purine nucleosidase that appears to catalyze the hydrolysis of inosine and adenosine [PMID 21235647, 14595688, 15769804]. Although its function has not been confirmed through in vitro assays, the inosine and adenosine hydrolase activities observed in the Arabidopsis thaliana apoplast are almost completely lost in plants lacking NSH3. The enzymatic activity observed in wild type apoplasts yielded a tenfold lower maximal catalytic activity with adenosine than with inosine. Nevertheless, NSH3 may be involved in the salvage of extracellular adenosine created through extracellular ATP signaling. Consistent with that hypothesis, NSH3 transcript levels rise in response to jasmonic acid and wounding, two stimuli that may be linked to extracellular purine metabolism.
   enzyme: inosine nucleosidase [Lupinus luteus], gene not recorded. Note: A partially purified purine nucleosidase from yellow lupin had hydrolytic activity towards inosine, adenosine, guanosine and xanthosine. The highest enzymatic specificity was towards inosine.
12. hypoxanthine + NAD+ + H2O => xanthine + NADH + H+ (EC 1.17.1.4)
   enzyme: hypoxanthine dehydrogenase [Arabidopsis thaliana], encoded by AT4G34890; inhibited by p-hydroxymercuribenzoate, allopurinol, potassium cyanide. Note: Arabidopsis has two xanthine dehydrogenase genes, AtXDH1 and AtXDH2 that are tandemly duplicated and highly homologous. Both genes are ubiquitously expressed, with AtXDH1 showing altered transcript level in response to aging, senescence, salt and cold stress, and ABA treatment. Both proteins contain a N-terminal domain for binding of two iron-sulfur clusters of the [2Fe-2S] type, followed by a FAD/NAD binding domain, and a C-terminal Moco binding domain. Heterologous expression and characterization of AtXDH1 indicated it is a strict dehydrogenase, not an oxidase. NAD+ but not molecular oxygen acted as the electron acceptor. The enzyme efficiently catalyzes the oxidation of both hypoxanthine and xanthine.
   enzyme: xanthine dehydrogenase [Arabidopsis thaliana], encoded by AT4G34890. Note: Arabidopsis has two xanthine dehydrogenase genes, AtXDH1 (At4G34890) and AtXDH2 (At4G34900) that are tandemly duplicated and highly homologous. Both genes are ubiquitously expressed, with AtXDH1 showing altered transcript level in response to aging, senescence, salt and cold stress, and ABA treatment. Both proteins contain a N-terminal domain for binding of two iron-sulfur clusters of the [2Fe-2S] type, followed by a FAD/NAD binding domain, and a C-terminal Moco binding domain. Heterologous expression and characterization of AtXDH1 indicated it is a strict dehydrogenase, not an oxidase. NAD+ but not molecular oxygen acted as the electron acceptor. The enzyme efficiently catalyzes the oxidation of both hypoxanthine and xanthine.
13. (S)-(+)-allantoin + H2O => H+ + allantoate (EC 3.5.2.5)
   enzyme: allantoinase [Robinia pseudoacacia], encoded by RpALN. Note: A cDNA encoding the enzyme allantoinase (allantion amidohydrolase) was isolated screening a cDNA library of black locust (Robinia pseudacacia) seedlings. The function of the enzyme was confirmed via genetic complementation of a yeast mutant deficient in allantoin hydrolysis. The gene was highly expressed in the cambial region of the tree as well as in spring and fall, which has been discussed as indication for the involvement of this enzyme in nitrogen mobilization (Yang et al. 2004 - 14976234).
   enzyme: allantoinase [Glycine max], gene not recorded; located in endoplasmic reticulum; evidence: PMID 8290630. Note: This enzyme is heat stable.
   enzyme: allantoinase [Arabidopsis thaliana], encoded by AT4G04955
14. H2O + allantoate => (S)-ureidoglycolate + urea (EC 3.5.3.4)
   enzyme: allantoicase [Chlamydomonas reinhardtii], gene not recorded; evidence: PMID 10860551. Note: allantoicase from Chlamydomonas reinhardtii is the first such enzyme to be purified from a photosynthetic organism. The enzyme is a homohexamer, composed on three homodimers. It is able to accept both allantoate and S-(-)-ureidoglycolate as substrates, producing urea in both cases. Vmax with allantoate (225 U/mg) was nine times higher than with S-(-)-ureidoglycolate. In addition, allantoicase reaction with ureidoglycolate as substrate was competitively inhibited by allantoate (Ki 5 2 mM).
15. (S)-ureidoglycolate => urea + glyoxylate (EC 4.3.2.3)
   enzyme: ureidoglycolate urea-lyase [Cicer arietinum], gene not recorded; evidence: PMID 15020640, 11161040. Note: As part of the allantoin degradation pathway, (S)-ureidoglycolate can be converted to glyoxylate in two routes. In one route (EC 3.5.3.19) the nitrogen is liberated as ammonia, and in the other (EC 4.3.2.3) it is liberated as urea. Both activities have been described in plants. urea generation from (S)-ureidoglycolate has been described in Glycine max, a ureide transporter, and in Cicer arietinum (chickpea), an amide transporter (this entry). ureidoglycolate urea-lyase was isolated from Cicer arietinum. Activity was detected in all the tissues analyzed, but highest levels of specific activity were found in pods, from which it has been purified 1500-fold and characterized. The enzyme, which is a homohexamer, is extremely heat stable, and has maximum activity at temperature above 70 oC.
   enzyme: ureidoglycolate lyase [Phaseolus vulgaris], gene not recorded; activated by L-asparagine (allosteric); evidence: PMID 16333637. Note: ureidoglycolate lyase was purified from developing fruits of Phaseolus vulgaris (French bean), a ureide-transporting legume. The enzyme, which is a homohexamer of 240 kDa, was purified 280-fold to homogeneity. Activity exhibited hyperbolic Michaelian kinetics with a Km value for (S)-ureidoglycolate of 3.9 mM, and dependended of manganese and asparagine. The enzyme activity was detected in all tissues analyzed, but the highest levels were found in developing fruits.
16. urate + dioxygen + H2O => (S)-5-hydroxyisourate + hydrogen peroxide (EC 1.7.3.3)
   enzyme: urate hydroxylase [Glycine max], encoded by G-10284; inhibited by xanthine (competitive); evidence: PMID 6685457, 16667995, 16453488, 9125493. Note: The factor-independent urate hydroxylase from Glycine max has been purified 45-fold to a near-homogeneous state. The enzyme catalyzes the conversion of urate to 5-hydroxyisourate which is then converted to allantoin via 5-hydroxy-2-oxo-4-ureido-2,5-dihydro-1H imidazole-5-carboxylate. The reaction, which generates hydrogen peroxide, is carried out in the peroxisomes of uninfected cells of root nodules [PMID 7201988, 16593585]. The enzyme was initially reported to exist as either a monomer or a dimer but later shown to form a homotetramer. It contains one copper atom per subunit, but apparently the copper is not covalently bound, and its kinetic mechanism has been determined. The enzyme has been cloned and expressed successfully in E. coli.
17. (S)-5-hydroxyisourate + H2O => (S)-2-oxo-4-hydroxy-4-carboxy-5-ureidoimidazoline + H+ (EC 3.5.2.17)
   enzyme: hydroxyisourate hydrolase [Glycine max], encoded by HIUHase; evidence: PMID 10567345, 12481089. Note: It has previously been thought that allantoin is the product of the reaction catalyzed by factor-independent urate hydroxylase. However, it has established that factor-independent urate hydroxylase catalyzes the conversion of urate to 5-hydroxyisourate. 5-hydroxyisourate is relatively unstable, and in vitro decomposes to yield allantoin, but this is unlikely to be the physiologically relevant mechanism of allantoin formation because its half-life is approximately 20 min and its decomposition yields racemic allantoin, while organisms contain mostly the S-allantoin enantiomer. An enzyme that catalyzes the hydrolysis of the N1-C6 bond of 5-hydroxyisourate, forming 5-hydroxy-2-oxo-4-ureido-2,5-dihydro-1H imidazole-5-carboxylate, has been discovered and isolated from Glycine max. It is assumed that the product of this reaction forms allantoin spontaneously. The gene encoding the enzyme has been cloned and expressed in E. coli and was active. The recombinant enzyme was purified to homogeneity. The enzyme shows considerable homology with members of the β-glucosidase family of enzymes. Transcripts could be detected in leaves, stems, roots, and nodules, but were more abundant in nodules than in other tissues. Immunogold electron microscopy showed that the enzyme is present in the peroxisomes.
   enzyme: hydroxyisourate hydrolase [Arabidopsis thaliana], gene not recorded (protein S-allantoin synthase); located in peroxisome; evidence: PMID 17567580, 20167108, 20511299. Note: S-allantoin synthase from Arabidopsis thaliana col is a bifunctional enzyme that catalyzes the last two steps in the pathway converting urate to S-allantoin based on in vitro assays using a recombinant enzyme [PMID 20167108, 20511299]. While most organisms have two separate genes for these two enzymes, in Arabidopsis thaliana col the genes have fused to encode a single polypeptide [PMID 17567580, 20167108, 20511299]. The decarboxylase portion of the enzyme was amplified and used to produce a stand-alone decarboxylase enzyme. It was crystalized in the presence of S-allantoin, and the crystal structure was solved at a resolution of 2.5 Å. The OHCU decarboxylase portion of the protein formed a dimer in this crystal. However, later gel filtration chromatography experiments using a recombinant version of the full-length protein suggested that it forms a homotetramer. TTL is different from other known decarboxylases in having no metal cofactors. A mechanism explaining the ability of the enzyme to produce only the S enantiomer of allantoin has been proposed. Two alternatively spliced versions of the TTL transcript give rise to two proteins with different subcellular localizations: a longer peroxisomally-targeted protein (AT5G58220.1) and a slightly shorter cytoplasmic protein (AT5G58220.3). Both have roughly equivalent enzymatic activity in vitro, but, allantoin biosynthesis is believed to occur in the peroxisome. These alternative splice forms appear to have been conserved throughout angiosperms. The protein and nucleotide sequences linked to this protein refer to the peroxisomal splice variant (AT5G58220.1).
18. H+ + (S)-2-oxo-4-hydroxy-4-carboxy-5-ureidoimidazoline => (S)-(+)-allantoin + CO2 (EC 4.1.1.97)
   enzyme: OHCU decarboxylase [Arabidopsis thaliana], gene not recorded (protein S-allantoin synthase); located in peroxisome; evidence: PMID 17567580, 20167108, 20511299. Note: S-allantoin synthase from Arabidopsis thaliana col is a bifunctional enzyme that catalyzes the last two steps in the pathway converting urate to S-allantoin based on in vitro assays using a recombinant enzyme [PMID 20167108, 20511299]. While most organisms have two separate genes for these two enzymes, in Arabidopsis thaliana col the genes have fused to encode a single polypeptide [PMID 17567580, 20167108, 20511299]. The decarboxylase portion of the enzyme was amplified and used to produce a stand-alone decarboxylase enzyme. It was crystalized in the presence of S-allantoin, and the crystal structure was solved at a resolution of 2.5 Å. The OHCU decarboxylase portion of the protein formed a dimer in this crystal. However, later gel filtration chromatography experiments using a recombinant version of the full-length protein suggested that it forms a homotetramer. TTL is different from other known decarboxylases in having no metal cofactors. A mechanism explaining the ability of the enzyme to produce only the S enantiomer of allantoin has been proposed. Two alternatively spliced versions of the TTL transcript give rise to two proteins with different subcellular localizations: a longer peroxisomally-targeted protein (AT5G58220.1) and a slightly shorter cytoplasmic protein (AT5G58220.3). Both have roughly equivalent enzymatic activity in vitro, but, allantoin biosynthesis is believed to occur in the peroxisome. These alternative splice forms appear to have been conserved throughout angiosperms. The protein and nucleotide sequences linked to this protein refer to the peroxisomal splice variant (AT5G58220.1).

Genes (9): AT4G34890, URH1, AT2G38280, NSH2, NSH3, RpALN, AT4G04955, G-10284, HIUHase

The pathway described above is: superpathway of purines degradation in plants

Identifier: P165-PWY
Pathway class: Urate Degradation
Sub-pathways: purine nucleotides degradation I (plants); allantoin degradation to glyoxylate I; urate conversion to allantoin I
Linked pathways: glyoxylate -> glycolate and glyoxylate degradation II
Expected taxonomic range: Viridiplantae
References: PMID 1525176, 7864371, 11891236, 16317038, 16462750

Summary:
The purine degradation pathway plays an important role in nitrogen metabolism in most organisms. The final product of de novo purine biosynthesis, IMP, is degraded through sequential enzymatic steps into urate, which contains a high level of nitrogen [PMID 11891236] (see purine nucleotides degradation I (plants)). In most organisms, including some bacteria, plants, and certain animals, urate is metabolized via a common pathway, producing the stereospecific form (S)-(+)-allantoin as the final product [PMID 16317038]. Some organisms that are not able to degrade urate include humans, apes, birds and reptiles [PMID 16462750]. Finally, (S)-(+)-allantoin is degraded to glyoxylate in a route that regenerates the nitrogen in the form of ammonia. glyoxylate enters central metabolism.
